Reaction: UDP (MNXM1102128) + beta-Sitosterol 3beta-D-glucoside (MNXM167319) = UDP-alpha-D-glucose (MNXM1364019) + sitosterol (MNXM1371567)
Not balanced or not checked.
Compounds:
- UDP (MNXM1102128; chebi:58223), C9H11N2O12P2, charge -3, SMILES O=C1C=CN([C@@H]2O[C@H](COP(=O)([O-])OP(=O)([O-])[O-])[C@@H](O)[C@H]2O)C(=O)N1
- beta-Sitosterol 3beta-D-glucoside (MNXM167319; sabiorkM:25217)
- UDP-alpha-D-glucose (MNXM1364019; chebi:58885), C15H22N2O17P2, charge -2, SMILES O=C1C=CN([C@@H]2O[C@H](COP(=O)([O-])OP(=O)([O-])O[C@H]3O[C@H](CO)[C@@H](O)[C@H](O)[C@H]3O)[C@@H](O)[C@H]2O)C(=O)N1
- sitosterol (MNXM1371567; chebi:27693), C29H50O, charge 0, SMILES CC[C@H](CC[C@@H](C)[C@H]1CC[C@H]2[C@@H]3CC=C4C[C@@H](O)CC[C@]4(C)[C@H]3CC[C@]12C)C(C)C

The same reaction in each source database:
- SABIO-RK: UDPglucose + Sitosterol = UDP + beta-Sitosterol 3beta-D-glucoside

Names: sterol 3beta-glucosyltransferase
EC numbers: 2.4.1.173 (sterol 3beta-glucosyltransferase)
Source identifiers: SABIO-RK 10315
MetaNetX MNXR144305
